Isopentenyl diphosphate biosynthesis via DXP pathway in Bacillus cereus (strain ZK / E33L)

Class: Isoprenoid biosynthesis

Sub-pathway: isopentenyl diphosphate from 1-deoxy-D-xylulose 5-phosphate
Step 1 of 6: 1-deoxy-D-xylulose 5-phosphate reductoisomerase 1, gene dxr1 (BCE33L3054), UniProt Q638M6, EC 1.1.1.267
  1-deoxy-D-xylulose 5-phosphate + NADPH + H(+) => 2-C-methyl-D-erythritol 4-phosphate + NADP(+) [RHEA:13717]
  Cofactors: Mg(2+), Mn(2+)
  Evidence for the pathway: by sequence model
Step 1 of 6: 1-deoxy-D-xylulose 5-phosphate reductoisomerase 2, gene dxr2 (BCE33L3580), UniProt Q636K5, EC 1.1.1.267
  1-deoxy-D-xylulose 5-phosphate + NADPH + H(+) => 2-C-methyl-D-erythritol 4-phosphate + NADP(+) [RHEA:13717]
  Cofactors: Mg(2+), Mn(2+)
  Function: Catalyzes the NADPH-dependent rearrangement and reduction of 1-deoxy-D-xylulose-5-phosphate (DXP) to 2-C-methyl-D-erythritol 4-phosphate (MEP).
  Evidence for the pathway: by sequence model
Step 2 of 6: 2-C-methyl-D-erythritol 4-phosphate cytidylyltransferase, gene ispD (BCE33L0081), UniProt Q63HB4, EC 2.7.7.60
  2-C-methyl-D-erythritol 4-phosphate + CTP + H(+) = 4-CDP-2-C-methyl-D-erythritol + diphosphate [RHEA:13429]
  Function: Catalyzes the formation of 4-diphosphocytidyl-2-C-methyl-D-erythritol from CTP and 2-C-methyl-D-erythritol 4-phosphate (MEP).
  Evidence for the pathway: by sequence model
Step 3 of 6: 4-diphosphocytidyl-2-C-methyl-D-erythritol kinase, gene ispE (BCE33L0040), UniProt Q63HI8, EC 2.7.1.148
  4-CDP-2-C-methyl-D-erythritol + ATP = 4-CDP-2-C-methyl-D-erythritol 2-phosphate + ADP + H(+) [RHEA:18437]
  Evidence for the pathway: by sequence model
Step 4 of 6: 2-C-methyl-D-erythritol 2,4-cyclodiphosphate synthase, gene ispF (BCE33L0082), UniProt Q63HB3, EC 4.6.1.12
  4-CDP-2-C-methyl-D-erythritol 2-phosphate = 2-C-methyl-D-erythritol 2,4-cyclic diphosphate + CMP [RHEA:23864]
  Cofactors: a divalent metal cation
  Evidence for the pathway: by sequence model
Step 5 of 6: 4-hydroxy-3-methylbut-2-en-1-yl diphosphate synthase (flavodoxin), gene ispG (BCE33L4028), UniProt Q634Q9, EC 1.17.7.3
  (2E)-4-hydroxy-3-methylbut-2-enyl diphosphate + oxidized [flavodoxin] + H2O + 2 H(+) = 2-C-methyl-D-erythritol 2,4-cyclic diphosphate + reduced [flavodoxin] [RHEA:43604]
  Cofactors: [4Fe-4S] cluster
  Function: Converts 2C-methyl-D-erythritol 2,4-cyclodiphosphate (ME-2,4cPP) into 1-hydroxy-2-methyl-2-(E)-butenyl 4-diphosphate.
  Evidence for the pathway: by sequence model
Step 6 of 6: 4-hydroxy-3-methylbut-2-enyl diphosphate reductase, gene ispH (BCE33L4038), UniProt Q634Q0, EC 1.17.7.4
  isopentenyl diphosphate + 2 oxidized [2Fe-2S]-[ferredoxin] + H2O = (2E)-4-hydroxy-3-methylbut-2-enyl diphosphate + 2 reduced [2Fe-2S]-[ferredoxin] + 2 H(+) [RHEA:24488]
  dimethylallyl diphosphate + 2 oxidized [2Fe-2S]-[ferredoxin] + H2O = (2E)-4-hydroxy-3-methylbut-2-enyl diphosphate + 2 reduced [2Fe-2S]-[ferredoxin] + 2 H(+) [RHEA:24825]
  Cofactors: [4Fe-4S] cluster
  Evidence for the pathway: by sequence model
